Indigenous Uses, Phytochemical Analysis, and Anti-Inflammatory Properties of Australian Tropical Medicinal Plants
Indigenous Uses, Phytochemical Analysis, and Anti-Inflammatory Properties of Australian Tropical Medicinal Plants. Karma Yeshi, et al. Molecules. 2022 Jun;27(12):3849. PMC9231311, F4

Three major mechanisms of anti-inflammatory activities shown by compounds isolated from medicinal plants of Tropical Australia: (a) inhibition of NF-κB pathway; (b) inhibition of various pro-inflammatory cytokines; (c) inhibition of cyclooxygenase enzymes (COX-1 and COX-2) activities. Abbreviations: COX (COX-1 and 2), cyclooxygenase 1 and 2; IL, interleukins; GSDMD, Gasdermin-D; LPS, lipopolysaccharide; NF-κB, nuclear factor kappa B; Nlrp3, NOD-, LRR- and pyrin domain-containing protein 3; PG, prostaglandins (PGI2, PGE2); Th cells, T-helper cells (Th1, 2); Th0, naïve T helper cells; Treg, regulatory T helper cells; TX, thromboxane (TXA2); TGF, transforming growth factor (TGF-β); TNF, tumour necrosis factor (TNF-α); TLR, toll-like receptor. Courtesy: Figure is adapted from Simon [] and McDaniel et al. [], and modified with web-based tool BioRender.

Text mining of the figure suggests these Homo sapiens genes: GSDMD, CD4, IFNG, MT-CO1
